# MS4A7
Organism: Homo sapiens
Identifier: Q9GZW8
Protein name: Membrane-spanning 4-domains subfamily A member 7

Regulation collected from pathway and interaction resources:
- E2F4 (Transcription factor E2F4) regulates transcription of MS4A7 [HTRIdb; PMID 17531812]
- Binding partners, no direction known: HMGCL [HPRD, SPIKE; PMID 16169070]; SLC35F6 [HPRD, SPIKE; PMID 16169070]

Intercellular roles and location: intracellular, transmembrane